IGFBP4 (Homo sapiens): relations recorded in Comparative Toxicogenomics Database
Gene-to-gene relations here were derived automatically, often by joining two papers through a shared chemical. They need not mean that one gene acts on the other.

IGFBP4 has its expression controlled by ESR1 [PMID 18310284]; ESR2 [PMID 18310284]; GSN [PMID 12399409]; MT2A [PMID 12399409]; NAT10 [PMID 35877022]; NR1I2 [PMID 21127053]; PTK2 [PMID 12399409]; TGFB1 [PMID 30165855].
IGFBP4 has its state changed by GCLC [PMID 18556457, 26138014]; IL1B; SLC39A8 [PMID 18556457, 26138014]; SP1 [PMID 18556457, 26138014]; TNF.
IGFBP4 is affected by 17alpha-ethynylestradiol [PMID 15817916]; 17beta-estradiol [PMID 12469912, 14605097, 14699072, 15072547, 15757668, 16474171 and 8 more]; 2,3,7,8-tetrachlorodibenzodioxine [PMID 19465110, 19901195, 20106945, 21496263, 21570461, 21632981 and 3 more]; 3-Nitrobenzanthrone [PMID 34036453]; 5-azacytidine [PMID 20823114]; Arsenic Trioxide [PMID 15894607, 27430728]; CGP 52608 [PMID 28238834]; Delta(9)-tetrahydrocannabinol [PMID 29691375]; Enterolactone [PMID 19167446]; N(6)-methyladenosine [PMID 35971034]; N(alpha)-methyl-L-tryptophan [PMID 31054353]; N-acetyl-L-cysteine [PMID 26138014]; N-nitrosodiethylamine [PMID 21527772]; Resveratrol [PMID 16338976, 23224687, 23557933]; S-(1,2-dichlorovinyl)-L-cysteine [PMID 35811015]; Salinomycin [PMID 19682730]; Selenium [PMID 19244175]; Vanadium [PMID 19000753]; Vitamin E [PMID 19244175]; acrylamide [PMID 32763439]; afimoxifene [PMID 15072547, 19901195, 21233418]; aflatoxin B1 [PMID 19770486, 20106945, 21632981]; all-trans-retinoic acid [PMID 15894607, 33167477]; aluminium sulfate (anhydrous) [PMID 7685579]; aluminium trifluoride [PMID 11996908].
IGFBP4 is affected by arsenite(3-) [PMID 31646340]; atrazine [PMID 22378314]; azoxystrobin [PMID 33512557]; benzo[a]pyrene [PMID 19770486, 20106945, 20713471, 21632981, 21715664, 22228805 and 2 more]; bis(2-ethylhexyl) phthalate [PMID 31163220]; bisphenol A [PMID 16474171, 21826169, 25047013, 25181051, 30816183, 30951980 and 5 more]; bucladesine [PMID 20823114]; butyric acid [PMID 34581912]; cadmium atom [PMID 21120746, 31646340]; cadmium dichloride [PMID 26138014]; cisplatin [PMID 21151649, 27392435, 30871063]; cobalt dichloride [PMID 19320972, 24386269]; copper(II) sulfate [PMID 19549813]; cosmetic [PMID 33325755]; coumestrol [PMID 18310284, 19167446]; curcumin [PMID 27430728]; cycloheximide [PMID 15072547]; cyclosporin A [PMID 21632981]; daidzein [PMID 15757668]; decabromodiphenyl ether [PMID 24834073]; doxorubicin [PMID 29803840]; ellagic acid [PMID 12002526]; estrogen [PMID 21233418]; flame retardant [PMID 33325755]; formaldehyde [PMID 18045764].
IGFBP4 is affected by fulvestrant [PMID 15072547, 31646340]; genistein [PMID 15757668, 16474171, 20884965]; graphene oxide [PMID 33219560, 33219572]; hydrogen peroxide [PMID 32949572]; imatinib methanesulfonate [PMID 21935477]; isotretinoin [PMID 20436886]; leflunomide [PMID 28988120]; lipopolysaccharide [PMID 35811015]; medroxyprogesterone acetate [PMID 20823114]; methotrexate [PMID 24449571]; nickel sulfate [PMID 22714537]; niclosamide [PMID 36318118]; paclitaxel [PMID 19682730]; perfluorooctanoic acid [PMID 33325755]; phytoestrogen [PMID 33325755]; picoxystrobin [PMID 33512557]; plasticiser [PMID 33325755]; polychlorobiphenyl [PMID 16474171]; potassium chromate [PMID 22714537]; progesterone [PMID 20660070]; pyrimidifen [PMID 33512557]; quercetin [PMID 21632981]; raloxifene hydrochloride [PMID 14699072]; rifampicin [PMID 21127053]; silver molecular entity [PMID 29703973].
IGFBP4 is affected by sodium arsenite [PMID 29301061]; tamoxifen [PMID 14699072, 17555576]; tert-butyl hydroperoxide [PMID 15336504]; tris(2-butoxyethyl) phosphate [PMID 29024780]; valproic acid [PMID 25979313, 29154799].
IGFBP4 is in a complex with RORA.